NXF1-NXT2 mRNA nuclear export factor complex
Organism: Homo sapiens
Complex Portal accession: CPX-2435
Assembly: Heterotetramer

Mediates the export of bulk mRNA through direct interactions with both the mRNA cargo and nuclear pore proteins that contain characteristic phenylalanine-glycine repeating sequence motifs (FG-nucleoporins or FG-nups).

Properties: Two copies of the NXF1-NXT2 heterodimer form an intimate domain-swapped dimer in which the linkers between the NXF1 RRM LRR and NTF2-like RNA binding motifs interact with NXT2, generating a 2-fold symmetric flat platform in which the NXT2 RNA-binding motif NFT2 is aligned with those from NXF1. The FG nucleoporin binding sites are also placed in a structurally compatible location with respect to the proposed RNA binding surface.

Gene Ontology: mRNA binding (GO:0003729); nucleus (GO:0005634); mRNA export from nucleus (GO:0006406)

Components:
1. NXT2 (NTF2-related export protein 2, UniProt Q9NPJ8), 2 copies
2. NXF1 (Nuclear RNA export factor 1, UniProt Q9UBU9), 2 copies

Evidence: biological system reconstruction evidence based on paralogy evidence used in manual assertion (ECO:0005546)